Organism: Bacillus subtilis 168
Source: SubtiWiki

Genes in order:
1. lcfA (BSU_28560): long chain acyl-CoA synthetase
2. fadR (BSU_28550): transcriptional repressor
3. fadB (BSU_28540): 3-hydroxyacyl-CoA dehydratase
4. etfB (BSU_28530): electron transfer flavoprotein (beta subunit)
5. etfA (BSU_28520): electron transfer flavoprotein (alpha subunit)

Repressed by: ccpA, fadR
Sigma factor: sigA

Operon: lcfA to etfA operon
